Organism: Burkholderia pseudomallei (strain K96243)

Sub-pathway: riboflavin from 2-hydroxy-3-oxobutyl phosphate and 5-amino-6-(D-ribitylamino)uracil
Step 1 of 2: 6,7-dimethyl-8-ribityllumazine synthase, gene ribH (BPSL2627), UniProt Q63RP5, EC 2.5.1.78
  (2S)-2-hydroxy-3-oxobutyl phosphate + 5-amino-6-(D-ribitylamino)uracil = 6,7-dimethyl-8-(1-D-ribityl)lumazine + phosphate + 2 H2O + H(+) [RHEA:26152]
  Function: Catalyzes the formation of 6,7-dimethyl-8-ribityllumazine by condensation of 5-amino-6-(D-ribitylamino)uracil with 3,4-dihydroxy-2-butanone 4-phosphate. This is the penultimate step in the biosynthesis of riboflavin.
  Evidence for the pathway: by sequence model

Pathway: riboflavin biosynthesis (cofactor biosynthesis) in Burkholderia pseudomallei (strain K96243).
